TRNA-queuosine biosynthesis in Nitrosococcus oceani (strain ATCC 19707 / BCRC 17464 / JCM 30415 / NCIMB 11848 / C-107)

Class: tRNA modification

Member: S-adenosylmethionine:tRNA ribosyltransferase-isomerase, gene queA (Noc_1645), UniProt Q3JAM9, EC 2.4.99.17
  7-aminomethyl-7-carbaguanosine(34) in tRNA + S-adenosyl-L-methionine = epoxyqueuosine(34) in tRNA + adenine + L-methionine + 2 H(+) [RHEA:32155]
  Location: Cytoplasm
  Function: Transfers and isomerizes the ribose moiety from AdoMet to the 7-aminomethyl group of 7-deazaguanine (preQ1-tRNA) to give epoxyqueuosine (oQ-tRNA).
  Evidence for the pathway: by sequence model
Member: NADPH-dependent 7-cyano-7-deazaguanine reductase, gene queF (Noc_1696), UniProt Q3JAH8, EC 1.7.1.13
  7-aminomethyl-7-carbaguanine + 2 NADP(+) = 7-cyano-7-carbaguanine + 2 NADPH + 3 H(+) [RHEA:13409]
  Location: Cytoplasm
  Evidence for the pathway: by sequence model
